Crosstalk between the CBM complex/NFKB and MAPK/P27 signaling pathways of regulatory T cells contributes to the tumor microenvironment
Crosstalk between the CBM complex/NF-κB and MAPK/P27 signaling pathways of regulatory T cells contributes to the tumor microenvironment. Tongbing Qi, et al. Front Cell Dev Biol. 2022;10:911811. PMC9343696, F2

The CBM complex/NF-κB signaling pathway of Tregs contributes to the tumor microenvironment. Activation of the CBM complex/NF-κB signaling pathway in Tregs increases HIF-1α and IL-6 expression and initiates the TME. The secretion of HIF-1α and IL-6 in the TME promotes Treg proliferation and migration. TCR, T cell receptor; PKC, Protein kinase C; CARM1, Caspase recruitment domain-containing membrane-associated guanylate kinase protein-1; BCL10, B-cell lymphoma/leukemia 10; MALT 1, Mucosa-associated lymphoid tissue 1; TRAF6, TNF receptor associated factor 6; TAK1, TGFβ-activated kinase 1; TAB2, TAK1-binding protein 2; Iκκ, inhibitor of kappa kinase; NF-kB, nuclear factor kappa B.

Candidate Homo sapiens genes, from OCR of the figure and alias matching: BCL10, TRAF6, TAB2
